Reaction: Cyclic-2-3-Ribonucleoside-Monophosphates + H2O = 3-Phosphomonucleotides
Not balanced or not checked.
Compounds:
- Cyclic-2-3-Ribonucleoside-Monophosphates (MNXM507282; seedM:cpd26762), C5H7O6P*, charge -1, SMILES [*][C@@H]1O[C@H](CO)[C@H]2OP(=O)([O-])O[C@H]21
- H2O (WATER; mnx:WATER), H2O, charge 0, SMILES [H]O[H]
- 3-Phosphomonucleotides (MNXM726507; seedM:cpd22053), C5H8O7P*, charge -2, SMILES [*][C@@H]1O[C@H](CO)[C@@H](OP(=O)([O-])[O-])[C@H]1O

The same reaction in each source database:
- ModelSEED: H2O + Cyclic-2-3-Ribonucleoside-Monophosphates = H+ + 3-Phosphomonucleotides

Names: 2',3'-cyclic-nucleotide 2'-phosphodiesterase
EC numbers: 3.1.4.16 (2',3'-cyclic-nucleotide 2'-phosphodiesterase)
Source identifiers: ModelSEED rxn43360
MetaNetX MNXR185105
